SynGO synapse annotation of Rgs14
Organism: Mus musculus
Type: Gene Ontology causal activity model
Rationale: Fig.1: "RGS14 is enriched in hippocampal CA2 neurons" - "At the electron microscopic (EM) level, RGS14 labeling in CA2 hippocampal neurons is predominantly found in dendritic shafts (Fig. 1G), as well as necks or heads of dendritic spines (Fig. 1 H and I), including an apparent enrichment at some postsynaptic densities (PSD) (Fig. 1I)." See also: pmd:29518331. Experimental description: - "Electron Microscopy (EM)": Mice were transcardially perfused ..."
Gene products: Rgs14

Annotated activities:
1. activity of Rgs14 [PMID 20837545]
   occurs in: postsynaptic density (part of glutamatergic synapse (part of hippocampal formation)) [PMID 20837545]